GPA2 (SGD:S000000822)
GO-CAM causal activity model. Organism: Saccharomyces cerevisiae S288C.

Annotated activities:
- GPA2 has GTPase activity [PMID 16924114]
- GPA2 acts in glucose mediated signaling pathway [PMID 10361302]
- GPA2 acts in adenylate cyclase-activating G protein-coupled receptor signaling pathway [PMID 16924114]
- GPA2 acts in invasive growth in response to glucose limitation [PMID 12150916]
- GPA2 acts in regulation of cell size [PMID 12089449]
- GPA2 acts in pseudohyphal growth [PMID 9384580]
- GPA2 acts in ascospore formation [PMID 10454558]
- GPA2 acts in signal transduction [PMID 10454558]
- GPA2 acts in hexose mediated signaling [PMID 10655215]
Other statements:
- GPA2 (located in cytosol) [PMID 26928762]
- GPA2 (located in mitochondrion) [PMID 16823961]
- GPA2 (located in plasma membrane) [PMID 16030250]